# CYP27B1
Type: protein
Organism: Homo sapiens
Identifier: O15528
Protein name: 25-hydroxyvitamin D-1 alpha hydroxylase, mitochondrial

Curated causal relations that act on it:
- PTH1R (Parathyroid hormone/parathyroid hormone-related peptide receptor) up-regulates the quantity of CYP27B1 (indirect).
  Evidence (PMID 28363951): These PTH actions are mainly mediated by Gsalpha signaling, which induces the expression of the gene encoding 25-hydroxyvitamin D 1alpha-hydroxylase (Cyp27b1) and destabilizes the transcript encoding vitamin D 24-hydroxylase (Cyp24a1)
- MBD4 (Methyl-CpG-binding domain protein 4) increases the expression of CYP27B1 by transcriptional regulation.
  Evidence (PMID 23195996): Phosphorylation of MBD4 promotes 5-meC glycosylase activity Further evidence emerged to support the involvement of MBD4 in active demethylation. Protein-kinase C phosphorylation of MBD4 at two specific serine residues (165 and 262) following parathyroid hormone stimulation was shown to promote demethylation within the CYP27B1 gene promoter [12]
- GFI1 (Zinc finger protein Gfi-1) represses the expression of CYP27B1 by transcriptional regulation (indirect).
  Evidence (PMID 15947108; Homo sapiens): Identification of growth factor independent-1 (GFI1) as a repressor of 25-hydroxyvitamin D 1-alpha hydroxylase (CYP27B1) gene expression in human prostate cancer cells.